Automatic matches of the figure's words to Homo sapiens gene names (unchecked): CYP2D6, UGT2B7, UGT1A1

Caption: Pathway of codeine metabolism in a CYP2D6 extensive metabolizer. Asterisks (*) denote active metabolite.
Paper: Pharmacogenetics for Safe Codeine Use in Sickle Cell Disease. Roseann S. Gammal, et al. Pediatrics. 2016 Jul;138(1):e20153479. PMC4925073, F1
Pathway figure: Pathway of codeine metabolism in a CYP2D6 extensive metabolizer
